IMP biosynthesis via de novo pathway in Methylocella silvestris (strain DSM 15510 / CIP 108128 / LMG 27833 / NCIMB 13906 / BL2)

Class: Purine metabolism

Sub-pathway: 5-amino-1-(5-phospho-D-ribosyl)imidazole from N(2)-formyl-N(1)-(5-phospho-D-ribosyl)glycinamide
Step 1 of 2: Phosphoribosylformylglycinamidine synthase subunit PurL, gene purL (Msil_1184), UniProt B8EPE8, EC 6.3.5.3
  N(2)-formyl-N(1)-(5-phospho-beta-D-ribosyl)glycinamide + L-glutamine + ATP + H2O = 2-formamido-N(1)-(5-O-phospho-beta-D-ribosyl)acetamidine + L-glutamate + ADP + phosphate + H(+) [RHEA:17129]
  Location: Cytoplasm
  Function: Part of the phosphoribosylformylglycinamidine synthase complex involved in the purines biosynthetic pathway. Catalyzes the ATP-dependent conversion of formylglycinamide ribonucleotide (FGAR) and glutamine to yield formylglycinamidine ribonucleotide (FGAM) and glutamate. The FGAM synthase complex is composed of three subunits. PurQ produces an ammonia molecule by converting glutamine to glutamate. PurL transfers the ammonia molecule to FGAR to form FGAM in an ATP-dependent manner. PurS interacts with PurQ and PurL and is thought to assist in the transfer of the ammonia molecule from PurQ to PurL.
  Evidence for the pathway: by sequence model
Step 2 of 2: Phosphoribosylformylglycinamidine cyclo-ligase, gene purM (Msil_0963), UniProt B8EJY5, EC 6.3.3.1
  2-formamido-N(1)-(5-O-phospho-beta-D-ribosyl)acetamidine + ATP = 5-amino-1-(5-phospho-beta-D-ribosyl)imidazole + ADP + phosphate + H(+) [RHEA:23032]
  Location: Cytoplasm
  Evidence for the pathway: by sequence model
